POP4 (SGD:S000000461)
GO-CAM causal activity model. Organism: Saccharomyces cerevisiae S288C.

Annotated activities:
- POP4 has RNA binding [PMID 23700311]
- POP4 acts in intronic box C/D snoRNA processing [PMID 18713869]
- POP4 acts in tRNA processing [PMID 9085845]
- POP4 acts in rRNA processing [PMID 9085845]
- POP4 acts in nuclear-transcribed mRNA catabolic process, RNase MRP-dependent (input CLB2) [PMID 14729943]
- POP4 has rRNA primary transcript binding [PMID 17881380]
Other statements:
- POP4 (contributes to ribonuclease MRP activity) [PMID 9085845]
- POP4 (contributes to ribonuclease P activity) [PMID 9085845]
- POP4 (part of nucleolar ribonuclease P complex) [PMID 9620854]
- POP4 (part of ribonuclease MRP complex) [PMID 17881380]
- POP4 (part of ribonuclease P complex) [PMID 9085845]